MNXR100093: GDP-mannose:glycolipid 1,6-alpha-D-mannosyltransferase (asnglcnacglcnacman(man(manman)man)man(man)manman)

Reaction: GDP (MNXM1103285) + Asn(-b1)GlcNAc(4-b1)GlcNAc(4-b1)Man[(6-a1)Man[(6-a1)Man(2-a1)Man](3-a1)Man](3-a1)Man[(6-a1)Man](2-a1)Man(2-a1)Man (MNXM148950) = GDP-alpha-D-mannose (MNXM1104188) + Asn(-b1)GlcNAc(4-b1)GlcNAc(4-b1)Man[(6-a1)Man[(6-a1)Man(2-a1)Man](3-a1)Man](3-a1)Man(2-a1)Man(2-a1)Man (MNXM148087)
Not balanced or not checked.
Compounds:
- GDP (MNXM1103285; chebi:58189), C10H12N5O11P2, charge -3, SMILES NC1=NC2=C(N=CN2[C@@H]2O[C@H](COP(=O)([O-])OP(=O)([O-])[O-])[C@@H](O)[C@H]2O)C(=O)N1
- Asn(-b1)GlcNAc(4-b1)GlcNAc(4-b1)Man[(6-a1)Man[(6-a1)Man(2-a1)Man](3-a1)Man](3-a1)Man[(6-a1)Man](2-a1)Man(2-a1)Man (MNXM148950; biggM:asnglcnacglcnacman_man_manman_man_man_man_manman)
- GDP-alpha-D-mannose (MNXM1104188; chebi:57527), C16H23N5O16P2, charge -2, SMILES NC1=NC2=C(N=CN2[C@@H]2O[C@H](COP(=O)([O-])OP(=O)([O-])O[C@H]3O[C@H](CO)[C@@H](O)[C@H](O)[C@@H]3O)[C@@H](O)[C@H]2O)C(=O)N1
- Asn(-b1)GlcNAc(4-b1)GlcNAc(4-b1)Man[(6-a1)Man[(6-a1)Man(2-a1)Man](3-a1)Man](3-a1)Man(2-a1)Man(2-a1)Man (MNXM148087; biggM:asnglcnacglcnacman_man_manman_man_manmanman)

The same reaction in each source database:
- BiGG GDPMT (GDP-mannose:glycolipid 1,6-alpha-D-mannosyltransferase (asnglcnacglcnacman(man(manman)man)man(man)manman)): GDP C10H12N5O11P2 + H+ + Asn(-b1)GlcNAc(4-b1)GlcNAc(4-b1)Man[(6-a1)Man[(6-a1)Man(2-a1)Man](3-a1)Man](3-a1)Man[(6-a1)Man](2-a1)Man(2-a1)Man = GDP-D-mannose + Asn(-b1)GlcNAc(4-b1)GlcNAc(4-b1)Man[(6-a1)Man[(6-a1)Man(2-a1)Man](3-a1)Man](3-a1)Man(2-a1)Man(2-a1)Man
- ModelSEED rxn35248 (GDP-mannose:glycolipid 1,6-alpha-D-mannosyltransferase (asnglcnacglcnacman(man(manman)man)man(man)manman); R_GDPMT): GDP-mannose + Asn(-b1)GlcNAc(4-b1)GlcNAc(4-b1)Man[(6-a1)Man[(6-a1)Man(2-a1)Man](3-a1)Man](3-a1)Man(2-a1)Man(2-a1)Man = GDP + H+ + Asn(-b1)GlcNAc(4-b1)GlcNAc(4-b1)Man[(6-a1)Man[(6-a1)Man(2-a1)Man](3-a1)Man](3-a1)Man[(6-a1)Man](2-a1)Man(2-a1)Man
